Transcription factor: MLL3 (lysine methyltransferase 2C)
Species: Homo sapiens
Database: TRRUST v2
Content: regulatory links found by sentence-based text mining and checked by hand

Targets, direction not stated (1):
- HOXC6 (homeobox C6): PMID 21683083
